Reaction: malonyl-CoA (MNXM1106093) + ACP (MNXM740696) = CoA (MNXM727276)
Not balanced or not checked.
Compounds:
- malonyl-CoA (MNXM1106093; chebi:57384), C24H33N7O19P3S, charge -5, SMILES CC(C)(COP(=O)([O-])OP(=O)([O-])OC[C@H]1O[C@@H](N2C=NC3=C2N=CN=C3N)[C@H](O)[C@@H]1OP(=O)([O-])[O-])[C@@H](O)C(=O)NCCC(=O)NCCSC(=O)CC(=O)[O-]
- ACP (MNXM740696; seedM:cpd11493)
- CoA (MNXM727276; chebi:57287), C21H32N7O16P3S, charge -4, SMILES CC(C)(COP(=O)([O-])OP(=O)([O-])OC[C@H]1O[C@@H](N2C=NC3=C2N=CN=C3N)[C@H](O)[C@@H]1OP(=O)([O-])[O-])[C@@H](O)C(=O)NCCC(=O)NCCS

The same reaction in each source database:
- ModelSEED: Malonyl-CoA + ACP = CoA

Names: [acyl-carrier-protein] S-malonyltransferase
EC numbers: 2.3.1.39 ([acyl-carrier-protein] S-malonyltransferase)
Source identifiers: ModelSEED rxn46596
MetaNetX MNXR186961
